CodY regulon
Streptococcus dysgalactiae subsp. equisimilis GGS_124, RegPrecise 3

Biological process: Amino acid metabolism
Effector: Guanosine triphosphate; Branched-chain amino acids
Regulator family: CodY
Regulator locus tag: SDEG_1848
Regulog: CodY - Streptococcaceae
Regulator type: Transcription factor
Regulation mode: repressor (activator)
Size: 27 genes in 12 operons
Method: comparative genomics reconstruction; positions are relative to the first gene's start codon

Regulated operons:
Operon oppA2-oppB2-oppC2-oppD2-oppF2
  Site: AATATTCAGATAATT at -115 (score 5.3)
  oppA2 (SDEG_0356): Oligopeptide ABC transporter, substrate-binding protein (TC 3.A.1.5.1)
  oppB2 (SDEG_0357): Oligopeptide ABC transporter, permease protein 1 (TC 3.A.1.5.1)
  oppC2 (SDEG_0358): Oligopeptide ABC transporter, permease protein 2 (TC 3.A.1.5.1)
  oppD2 (SDEG_0359): Oligopeptide ABC transporter, ATP-binding protein 1 (TC 3.A.1.5.1)
  oppF2 (SDEG_0360): Oligopeptide ABC transporter, ATP-binding protein 2 (TC 3.A.1.5.1)
Operon gapN
  Site: AATTTTCTGATACTT at -87 (score 4.9)
  gapN (SDEG_1419): Non-phosphorylating glyceraldehyde-3-phosphate dehydrogenase (NADP) (EC 1.2.1.9)
Operon oppA1-oppB1-oppC1-oppD1-oppF1
  Site: AATTTTCAGATAAAT at -90 (score 5.2)
  oppA1 (SDEG_1930): Oligopeptide ABC transporter, substrate-binding protein (TC 3.A.1.5.1)
  oppB1 (SDEG_1929): Oligopeptide ABC transporter, permease protein 1 (TC 3.A.1.5.1)
  oppC1 (SDEG_1928): Oligopeptide ABC transporter, permease protein 2 (TC 3.A.1.5.1)
  oppD1 (SDEG_1927): Oligopeptide ABC transporter, ATP-binding protein 1 (TC 3.A.1.5.1)
  oppF1 (SDEG_1926): Oligopeptide ABC transporter, ATP-binding protein 2 (TC 3.A.1.5.1)
Operon gdhA
  Site: AAAATTCAGAAAATT at -61 (score 5.3)
  gdhA (SDEG_0823): NADP-specific glutamate dehydrogenase (EC 1.4.1.4)
Operon codY-pncA
  Site: AATTTTCTGATAATT at -80 (score 5.6)
  codY (SDEG_1848): Nutrient limitation global transcriptional regulator CodY, CodY family
  pncA (SDEG_1847): Nicotinamidase (EC 3.5.1.19)
Operon adhB1-thrC
  Site: AATTTTCAGAAAACT at -113 (score 5.2)
  adhB1 (SDEG_0062): Alcohol dehydrogenase (EC 1.1.1.1)
  thrC (SDEG_0063): Threonine synthase (EC 4.2.3.1)
Operon livK-livH-livM-livG-livF
  Sites: ATTTTTCAAAATATT at -98 (score 4.9); AATTTTCTGATAATT at -65 (score 5.6)
  livK (SDEG_0443): Branched-chain amino acids ABC transporter, substrate-binding protein (TC 3.A.1.4.1)
  livH (SDEG_0444): Branched-chain amino acids ABC transporter, permease protein 1 (TC 3.A.1.4.1)
  livM (SDEG_0445): Branched-chain amino acids ABC transporter, permease protein 2 (TC 3.A.1.4.1)
  livG (SDEG_0446): Branched-chain amino acids ABC transporter, ATP-binding protein 1 (TC 3.A.1.4.1)
  livF (SDEG_0447): Branched-chain amino acids ABC transporter, ATP-binding protein 2 (TC 3.A.1.4.1)
Operon asd
  Site: AATTTTTAGAAAATT at -60 (score 5.5)
  asd (SDEG_1025): Aspartate-semialdehyde dehydrogenase (EC 1.2.1.11)
Operon ppc
  Site: CATTTTCAGGAAATT at -167 (score 4.5)
  ppc (SDEG_0621): Phosphoenolpyruvate carboxylase (EC 4.1.1.31)
Operon rpoB-rpoC
  Site: AAGATTCTAAAAATT at -91 (score 4.6)
  rpoB (SDEG_0131): DNA-directed RNA polymerase beta subunit (EC 2.7.7.6)
  rpoC (SDEG_0132): DNA-directed RNA polymerase beta' subunit (EC 2.7.7.6)
Operon aapA
  Site: AATTTTCTGAAAAAA at -41 (score 5)
  aapA (SDEG_1715): Amino acid permease
Operon kup
  Sites: AATTTTCTGAAAAAG at -93 (score 4.8); AATTTTTAAAAAATT at -29 (score 5.1)
  kup (SDEG_1454): Kup system potassium uptake protein
